Ligand: SLC17A7+GLS
Organism: Homo sapiens

Receptors in cell-cell communication lists:
1. GRIA1 (Glutamate receptor 1): listed by CellChatDB v2; Glutamate signalling; non-protein signaling; PMID 24155668, 14612154
2. GRIA2 (Glutamate receptor 2): listed by CellChatDB v2; Glutamate signalling; non-protein signaling; PMID 24155668, 14612154
3. GRIA3 (Glutamate receptor 3): listed by CellChatDB v2; Glutamate signalling; non-protein signaling; PMID 24155668, 14612154
4. GRIA4 (Glutamate receptor 4): listed by CellChatDB v2; Glutamate signalling; non-protein signaling; PMID 24155668, 14612154
5. GRIK1 (Glutamate receptor ionotropic, kainate 1): listed by CellChatDB v2; Glutamate signalling; non-protein signaling; PMID 24155668, 14612154
6. GRIK1+GRIK4: listed by CellChatDB v2; Glutamate signalling; non-protein signaling; PMID 24155668, 31776169, 32594024
7. GRIK1+GRIK5: listed by CellChatDB v2; Glutamate signalling; non-protein signaling; PMID 24155668, 31776169, 32594024
8. GRIK2 (Glutamate receptor ionotropic, kainate 2): listed by CellChatDB v2; Glutamate signalling; non-protein signaling; PMID 24155668, 14612154
9. GRIK2+GRIK4: listed by CellChatDB v2; Glutamate signalling; non-protein signaling; PMID 24155668, 31776169, 32594024
10. GRIK2+GRIK5: listed by CellChatDB v2; Glutamate signalling; non-protein signaling; PMID 24155668, 31776169, 32594024
11. GRIK3 (Glutamate receptor ionotropic, kainate 3): listed by CellChatDB v2; Glutamate signalling; non-protein signaling; PMID 24155668, 14612154
12. GRIK3+GRIK4: listed by CellChatDB v2; Glutamate signalling; non-protein signaling; PMID 24155668, 31776169, 32594024
13. GRIK3+GRIK5: listed by CellChatDB v2; Glutamate signalling; non-protein signaling; PMID 24155668, 31776169, 32594024
14. GRIN1+GRIN2A: listed by CellChatDB v2; Glutamate signalling; non-protein signaling; PMID 24155668, 31776169, 32594024
15. GRIN1+GRIN2B: listed by CellChatDB v2; Glutamate signalling; non-protein signaling; PMID 24155668, 31776169, 32594024
16. GRIN1+GRIN2C: listed by CellChatDB v2; Glutamate signalling; non-protein signaling; PMID 24155668, 31776169, 32594024
17. GRIN1+GRIN2D: listed by CellChatDB v2; Glutamate signalling; non-protein signaling; PMID 24155668, 31776169, 32594024
18. GRM1 (Metabotropic glutamate receptor 1): listed by CellChatDB v2; Glutamate signalling; non-protein signaling; PMID 24155668, 14612154
19. GRM2 (Metabotropic glutamate receptor 2): listed by CellChatDB v2; Glutamate signalling; non-protein signaling; PMID 24155668, 14612154
20. GRM3 (Metabotropic glutamate receptor 3): listed by CellChatDB v2; Glutamate signalling; non-protein signaling; PMID 24155668, 14612154
21. GRM4 (Metabotropic glutamate receptor 4): listed by CellChatDB v2; Glutamate signalling; non-protein signaling; PMID 24155668, 14612154
22. GRM5 (Metabotropic glutamate receptor 5): listed by CellChatDB v2; Glutamate signalling; non-protein signaling; PMID 24155668, 14612154
23. GRM6 (Metabotropic glutamate receptor 6): listed by CellChatDB v2; Glutamate signalling; non-protein signaling; PMID 24155668, 14612154
24. GRM7 (Metabotropic glutamate receptor 7): listed by CellChatDB v2; Glutamate signalling; non-protein signaling; PMID 24155668, 14612154
25. GRM8 (Metabotropic glutamate receptor 8): listed by CellChatDB v2; Glutamate signalling; non-protein signaling; PMID 24155668, 14612154